lipase member N
KEGG ortholog K24210
Symbol: LIPN
EC: 3.1.1.-

[Diseases]
  Autosomal recessive congenital ichthyosis (H00734)

[Functional classification]
  KEGG Orthology (KO) > Not Included in Pathway or Brite > Unclassified: metabolism > Enzymes with EC numbers

[Genes in model organisms]
  Homo sapiens (human): LIPN
  Mus musculus (house mouse): Lipn
  Rattus norvegicus (rat): Lipn

[References]
  Israeli S et al. A mutation in LIPN, encoding epidermal lipase N, causes a late-onset form of autosomal-recessive congenital ichthyosis. Am J Hum Genet 88:482-7 (2011) doi:10.1016/j.ajhg.2011.02.011
